Selenocysteinyl-tRNA(Sec) biosynthesis in Streptococcus agalactiae serotype V (strain ATCC BAA-611 / 2603 V/R)

Class: Aminoacyl-tRNA biosynthesis

Sub-pathway: L-seryl-tRNA(Sec) from L-serine and tRNA(Sec)
Step 1 of 1: Serine--tRNA ligase, gene serS (SAG0356), UniProt P67566, EC 6.1.1.11
  tRNA(Ser) + L-serine + ATP = L-seryl-tRNA(Ser) + AMP + diphosphate + H(+) [RHEA:12292]
  tRNA(Sec) + L-serine + ATP = L-seryl-tRNA(Sec) + AMP + diphosphate + H(+) [RHEA:42580]
  Location: Cytoplasm
  Evidence for the pathway: by sequence model
